Monogalactosyldiacylglycerol (1-(9Z,12Z)-octadecadienoyl,2-hexadecanoyl, 18:2(9Z,12Z)/16:0) (cpd30376) in ModelSEED biochemistry

Formed in:
- H2O + Digalactosyldiacylglycerol (1-(9Z,12Z)-octadecadienoyl,2-hexadecanoyl, 18:2(9Z,12Z)/16:0) <=> Galactose + Monogalactosyldiacylglycerol (1-(9Z,12Z)-octadecadienoyl,2-hexadecanoyl, 18:2(9Z,12Z)/16:0) (rxn34903)
- 4 NADPH + O2 + Oxidizedferredoxin + Monogalactosyldiacylglycerol (1-(9Z)-octadecenoyl,2-hexadecanoyl, 18:1(9Z)/16:0) <=> 2 H2O + 4 NADP + Reducedferredoxin + Monogalactosyldiacylglycerol (1-(9Z,12Z)-octadecadienoyl,2-hexadecanoyl, 18:2(9Z,12Z)/16:0) (rxn34988)
Consumed in:
- 4 NADPH + O2 + Oxidizedferredoxin + Monogalactosyldiacylglycerol (1-(9Z,12Z)-octadecadienoyl,2-hexadecanoyl, 18:2(9Z,12Z)/16:0) <=> 2 H2O + 4 NADP + Reducedferredoxin + Monogalactosyldiacylglycerol (1-(9Z,12Z)-octadecadienoyl,2-(7Z)-hexadecenoyl, 18:2(9Z,12Z)/16:1(7Z)) (rxn34974)
- 4 NADPH + O2 + Oxidizedferredoxin + Monogalactosyldiacylglycerol (1-(9Z,12Z)-octadecadienoyl,2-hexadecanoyl, 18:2(9Z,12Z)/16:0) <=> 2 H2O + 4 NADP + Reducedferredoxin + Monogalactosyldiacylglycerol (1-(9Z,12Z,15Z)-octadecatrienoyl,2-hexadecanoyl, 18:3(9Z,12Z,15Z)/16:0) (rxn34980)